L-leucine biosynthesis in Campylobacter jejuni (strain RM1221)

Class: Amino-acid biosynthesis

Sub-pathway: L-leucine from 3-methyl-2-oxobutanoate
Step 1 of 4: 2-isopropylmalate synthase, gene leuA (CJE1889), UniProt Q5HS76, EC 2.3.3.13
  3-methyl-2-oxobutanoate + acetyl-CoA + H2O = (2S)-2-isopropylmalate + CoA + H(+) [RHEA:21524]
  Cofactors: Mn(2+)
  Location: Cytoplasm
  Function: Catalyzes the condensation of the acetyl group of acetyl-CoA with 3-methyl-2-oxobutanoate (2-ketoisovalerate) to form 3-carboxy-3-hydroxy-4-methylpentanoate (2-isopropylmalate).
  Evidence for the pathway: by sequence model
Step 2 of 4: 3-isopropylmalate dehydratase large subunit, gene leuC (CJE1887), UniProt Q5HS78, EC 4.2.1.33
  (2R,3S)-3-isopropylmalate = (2S)-2-isopropylmalate [RHEA:32287]
  Cofactors: [4Fe-4S] cluster
  Evidence for the pathway: by sequence model
Step 2 of 4: 3-isopropylmalate dehydratase small subunit, gene leuD (CJE1886), UniProt Q5HS79, EC 4.2.1.33
  (2R,3S)-3-isopropylmalate = (2S)-2-isopropylmalate [RHEA:32287]
  Evidence for the pathway: by sequence model
Step 3 of 4: 3-isopropylmalate dehydrogenase, gene leuB (CJE1888), UniProt Q5HS77, EC 1.1.1.85
  (2R,3S)-3-isopropylmalate + NAD(+) = 4-methyl-2-oxopentanoate + CO2 + NADH [RHEA:32271]
  Cofactors: Mg(2+), Mn(2+)
  Location: Cytoplasm
  Evidence for the pathway: by sequence model
